Reaction: (R)-2-Methyl-3-oxopropanoyl-CoA <-> Succinyl-CoA (SABIO-RK)

Homo sapiens: methylmalonyl-CoA mutase (EC 5.4.99.2).
  - (R)-2-Methyl-3-oxopropanoyl-CoA => Succinyl-CoA; rate law Michaelis-Menten; pH 7.4, 37 °C; concentration(unknown compound) 2.317e-08 to 2.317e-07 katal l^-1, concentration((R)-2-Methyl-3-oxopropanoyl-CoA) 0.0003 to 0.01 M, Km((R)-2-Methyl-3-oxopropanoyl-CoA) 0.0015 M
  - (R)-2-Methyl-3-oxopropanoyl-CoA => Succinyl-CoA; rate law Michaelis-Menten; recombinant; pH 7.5, 37 °C; Vmax 2.308e-08 mol s^-1 g^-1, concentration(unknown compound) 0.56 to 5.6 mg/ml, concentration((R)-2-Methyl-3-oxopropanoyl-CoA) 0.00042 M, Km(Coenzyme B12) 6.7e-08 M, concentration(Coenzyme B12) 0 to 1e-06 M
  - (R)-2-Methyl-3-oxopropanoyl-CoA => Succinyl-CoA; rate law Michaelis-Menten; recombinant; pH 7.4, 37 °C; Km(Coenzyme B12) 5e-08 M, Vmax 2.833e-08 mol s^-1 g^-1, concentration((R)-2-Methyl-3-oxopropanoyl-CoA) 0.01 M
Homo sapiens: methylmalonyl-CoA mutase (EC 5.4.99.2), MMUT (P22033). Source: Tyrosine 89 accelerates Co-carbon bond homolysis in methylmalonyl-CoA mutase (PMID 12720457).
  - (R)-2-Methyl-3-oxopropanoyl-CoA => Succinyl-CoA; cofactor Coenzyme B12
  - (R)-2-Methyl-3-oxopropanoyl-CoA => Succinyl-CoA; cofactor Coenzyme B12; recombinant; pH 7.5, 37 °C; concentration(Coenzyme B12) 0.0001 M, concentration((R)-2-Methyl-3-oxopropanoyl-CoA) 0.0001 to 0.005 M, kcat 120 s^-1, Kd(Coenzyme B12) 1.7e-07 ± 1e-08 M, Km((R)-2-Methyl-3-oxopropanoyl-CoA) 0.000133 ± 3.7e-05 M
Homo sapiens: methylmalonyl-CoA mutase (EC 5.4.99.2), MMUT (P22033). Source: Clustering of mutations in methylmalonyl CoA mutase associated with mut- methylmalonic acidemia (PMID 7912889).
  - (R)-2-Methyl-3-oxopropanoyl-CoA => Succinyl-CoA; cofactor Coenzyme B12
  values for mutant G648D, pH 5.5: Km(Coenzyme B12) 2.5e-05 M
  values for mutant G648D, pH 9.5: Km(Coenzyme B12) 0.0002 M
Propionibacterium freudenreichii subsp. shermanii: methylmalonyl-CoA mutase (EC 5.4.99.2), mutA (P11652), mutB (P11653), mutA (P11652). Source: When a spectator turns killer: suicidal electron transfer from cobalamin in methylmalonyl-CoA mutase (PMID 15222752).
  - (R)-2-Methyl-3-oxopropanoyl-CoA => Succinyl-CoA